MNXR200048: leukotriene-B4 20-monooxygenase

Reaction: 20-hydroxy-leukotriene B4 (MNXM727151) + 2 a reduced flavin (MNXM728238) + 2 O2 (MNXM735438) = 2 an oxidized flavin (MNXM729100) + 20-carboxy-leukotriene B4 (MNXM740398) + 3 H2O (WATER)
Not balanced or not checked.
EC numbers: 1.14.14.94 (leukotriene-B4 20-monooxygenase)

The same reaction in each source database:
- MetaCyc RXN-23440: 20-hydroxy-leukotriene B4 + 2 dioxygen + 2 a reduced [NADPH-hemoprotein reductase] => 20-carboxy-leukotriene B4 + 2 an oxidized [NADPH-hemoprotein reductase] + 3 H2O + H+
